Organism: Xanthomonas citri pv. citri (strain 306)

Member: Bifunctional protein GlmU, gene glmU (XAC3644), UniProt Q8PGH2, EC 2.7.7.23, 2.3.1.157
  alpha-D-glucosamine 1-phosphate + acetyl-CoA = N-acetyl-alpha-D-glucosamine 1-phosphate + CoA + H(+) [RHEA:13725]
  N-acetyl-alpha-D-glucosamine 1-phosphate + UTP + H(+) = UDP-N-acetyl-alpha-D-glucosamine + diphosphate [RHEA:13509]
  Cofactors: Mg(2+)
  Location: Cytoplasm
  Function: Catalyzes the last two sequential reactions in the de novo biosynthetic pathway for UDP-N-acetylglucosamine (UDP-GlcNAc). The C-terminal domain catalyzes the transfer of acetyl group from acetyl coenzyme A to glucosamine-1-phosphate (GlcN-1-P) to produce N-acetylglucosamine-1-phosphate (GlcNAc-1-P), which is converted into UDP-GlcNAc by the transfer of uridine 5-monophosphate (from uridine 5-triphosphate), a reaction catalyzed by the N-terminal domain.
  Evidence for the pathway: by sequence model
Member: Lipid-A-disaccharide synthase, gene lpxB (XAC1408), UniProt Q8PML8, EC 2.4.1.182
  a lipid X + a UDP-2-N,3-O-bis[(3R)-3-hydroxyacyl]-alpha-D-glucosamine = a lipid A disaccharide + UDP + H(+) [RHEA:67828]
  Evidence for the pathway: by sequence model
Member: UDP-3-O-acylglucosamine N-acyltransferase, gene lpxD (XAC1411), UniProt Q8PML5, EC 2.3.1.191
  a UDP-3-O-[(3R)-3-hydroxyacyl]-alpha-D-glucosamine + a (3R)-hydroxyacyl-[ACP] = a UDP-2-N,3-O-bis[(3R)-3-hydroxyacyl]-alpha-D-glucosamine + holo-[ACP] + H(+) [RHEA:53836]
  Function: Catalyzes the N-acylation of UDP-3-O-acylglucosamine using 3-hydroxyacyl-ACP as the acyl donor. Is involved in the biosynthesis of lipid A, a phosphorylated glycolipid that anchors the lipopolysaccharide to the outer membrane of the cell.
  Evidence for the pathway: by sequence model

Pathway: LPS lipid A biosynthesis (bacterial outer membrane biogenesis) in Xanthomonas citri pv. citri (strain 306).
